Relations of Homo sapiens SNORA73A in Comparative Toxicogenomics Database, through Pathway Commons

SNORA73A is affected by acrolein [PMID 32699268]; alpha phellandrene [PMID 25075043]; alpha-pinene [PMID 32699268]; bisphenol A [PMID 32387340]; butanal [PMID 26079696]; doxorubicin [PMID 29803840]; ozone [PMID 32699268]; picene [PMID 32251684]; volatile organic compound [PMID 32699268].